Organism: Rattus norvegicus
Source: CORUM 5.0

Subunits:
1. Gabra1
2. Gabra2
3. Gabrg2

Complex: GABA-A receptor (Gabra1, Gabra2, Gabrg2)